2-Acyl-sn-glycerol-3-phosphates (cpd21855) in ModelSEED biochemistry

formula C4H6O7PR, charge -2; SMILES *C(=O)O[C@H](CO)COP(=O)([O-])[O-]

Synonyms: a 1-lyso-LPA; a 1-lyso-phosphatidate; a 1-lyso-phosphatidic acid; a 1-lysophosphatidate; a 2-acyl-sn-glycerol 3-phosphate; a 2-acyl-sn-glycerol 3P

MetaCyc 2-Acyl-sn-glycerol-3-phosphates

Formed in:
- Glycerol-3-phosphate + ACYL-COA <=> CoA + 2-Acyl-sn-glycerol-3-phosphates (rxn23394, EC 2.3.1.-)
- H2O + L-PHOSPHATIDATE <=> 2-Acyl-sn-glycerol-3-phosphates + Fatty-Acids (rxn57052)
- core oligosaccharide-lipid A (E. coli K-12 core type) (no GlcNAc) + a 1-palmitoyl-2-acyl-sn-glycerol 3-phosphate <=> 2-Acyl-sn-glycerol-3-phosphates + a hepta-acylated core oligosaccharide lipid A (E. coli K-12 type) (rxn57250)
Consumed in:
- 2-Acyl-sn-glycerol-3-phosphates + ACYL-COA <=> CoA + L-PHOSPHATIDATE (rxn44808, EC 2.3.1.52)
- Acyl-[acyl-carrier protein] + 2-Acyl-sn-glycerol-3-phosphates <=> ACP + L-PHOSPHATIDATE (rxn48327)